Pyridoxal 5'-phosphate salvage in Hahella chejuensis (strain KCTC 2396)

Class: Cofactor metabolism

Sub-pathway: pyridoxal 5'-phosphate from pyridoxamine 5'-phosphate
Step 1 of 1: Pyridoxine/pyridoxamine 5'-phosphate oxidase, gene pdxH (HCH_04530), UniProt Q2SDP4, EC 1.4.3.5
  pyridoxamine 5'-phosphate + O2 + H2O = pyridoxal 5'-phosphate + H2O2 + NH4(+) [RHEA:15817]
  pyridoxine 5'-phosphate + O2 = pyridoxal 5'-phosphate + H2O2 [RHEA:15149]
  Cofactors: FMN
  Function: Catalyzes the oxidation of either pyridoxine 5'-phosphate (PNP) or pyridoxamine 5'-phosphate (PMP) into pyridoxal 5'-phosphate (PLP).
  Evidence for the pathway: by sequence model

Sub-pathway: pyridoxal 5'-phosphate from pyridoxine 5'-phosphate
Step 1 of 1: Pyridoxine/pyridoxamine 5'-phosphate oxidase, gene pdxH (HCH_04530), UniProt Q2SDP4, EC 1.4.3.5
  pyridoxamine 5'-phosphate + O2 + H2O = pyridoxal 5'-phosphate + H2O2 + NH4(+) [RHEA:15817]
  pyridoxine 5'-phosphate + O2 = pyridoxal 5'-phosphate + H2O2 [RHEA:15149]
  Cofactors: FMN
  Evidence for the pathway: by sequence model
